Granulosa cell proliferation of gonadotropin-independent follicles, Reduced
Key event 1800, AOP-Wiki

Level of organisation: Cellular
Cell type: eukaryotic cell
Organ: ovarian follicle
Component: process ovarian follicle development (GO:0001541), object granulosa cell (CL:0000501), action decreased
Upstream events: Altered, Transcription of genes by the androgen receptor
Downstream events: disrupted, ovarian cycle
Taxa (evidence): human (high), mouse (high), rat (high), Monkey (high), Pig (high), cow (high)
Life stages: During development and at adulthood (high)
Sex: Female (high)

Part of:
- Androgen receptor (AR) antagonism leading to decreased fertility in females (AOP 345, as key event)

How it works:
Granulosa cell function
Granulosa cells of the ovary play an important structural and functional role during folliculogenesis. They form the ovarian follicle architecture and transmit molecular messages to the oocyte through gap junction channels, ensuring developmental competence(Kidder and Vanderhyden, 2010). Folliculogenesis can be roughly divided into two phases: gonadotropin-independent and gonadotropin-dependent by the requirement for the gonadotropin follicle-stimulating hormone (FSH) to grow(Hsueh et al., 2015). During the gonadotropin-independent growth phase, growth factors secreted by the follicle, e.g. growth differentiation factor-9 (GDF9) by the oocyte and anti-Müllerian hormone (AMH) by the granulosa cells control the necessary morphological changes of granulosa cells and their proliferation(Hsueh et al., 2015). The growth can be histologically observed as proliferation of the granulosa cells as the flat granulosa cells of primordial follicles become cuboidal and increase in numbers(Gougeon, 2010). The connection between granulosa cell numbers and follicle growth during gonadotropin-independent growth is well described (Gougeon and Chainy, 1987).
Reduced granulosa cell proliferation as Key Event
Genetically modified mouse models have demonstrated that granulosa cell proliferation is a prerequisite for normal follicle growth and fertility. For example, deletion of the oocyte-specific growth factor GDF9 that stimulates granulosa cells halt folliculogenesis at the primary follicle stage in mice: the granulosa cells fail to proliferate to generate secondary follicles, the oocytes degenerate, and the mice are sterile(Dong et al., 1996). Conversely, mice administered GDF9 have accelerated granulosa cell proliferation and higher numbers of primary and secondary follicles compared to non-treated ones(Vitt et al., 2000).
AMH is a growth factor secreted by granulosa cells during the gonadotropin-independent follicle growth stage, and it inhibits the activation of primordial follicles to keep the growing and dormant follicles in balance. In mice overexpressing AMH, follicle growth to antral stages is inhibited and the numbers of all developmental stages of follicles decline faster by age than in wildtype controls(Pankhurst et al., 2018). Exposure of human ovarian tissue to AMH in culture inhibits follicle growth(Carlsson et al., 2006).

How it is measured or detected:
In vitro
Decreased granulosa cell proliferation can be measured in cell culture. There are commercially available human granulosa cell tumor lines, for instance KGN (#RCB1154) “Granulosa cell tumor”, available from the Riken cell Bank. This cell line is representative of undifferentiated granulosa cells at early stages of follicle development making it suitable to study interactions of primordial to early antral pathways independent from hormonal control from theca cells and hypothalamic-pituitary axis (Nishi et al., 2001).
Well-established assays to detect proliferation include methods to assess DNA synthesis (e.g. BrdU), cellular metabolism (e.g. MTT, XTT, ATP detection assays), and proliferation proteins (e.g. PCNA, Ki67, MCM-2)(Adan et al., 2016). The same methods can also be used in ovarian follicle or tissue culture.
In vivo
Granulosa cell proliferation manifests as increased numbers of granulosa cells within ovarian follicles(Gougeon and Chainy, 1987). Analysis of follicle growth is based on the numbers of granulosa cell layers which is also reflected in the diameter of the follicle(Gougeon and Chainy, 1987). Granulosa cell proliferation is inseparably connected to folliculogenesis, and therefore numbers of follicles in different developmental stages reflect the proliferation of granulosa cells. Granulosa cell proliferation can therefore be measured by counting follicles in different stages (primordial, primary, secondary) or by measuring the follicle diameters. Changes in the proliferation of granulosa cells during the early follicle growth phase would lead to altered proportions of follicles in different stages. For example, inhibition of granulosa cell proliferation can lead to reduced numbers of secondary follicles(Dong et al., 1996; Pankhurst et al., 2018). Therefore, studying ratios between follicles in different developmental stages can reveal changes in the proliferation of granulosa cells. Follicle counts are already suggested endpoints in the Extended One-Generation Reproductive Toxicity Study; EOGRTS (OECD 443)(2018).

Taxonomic applicability:
Overview
Mechanisms controlling folliculogenesis are well conserved between mammalian species, including mice, farm animals and humans(Adhikari and Liu, 2009; McGee and Hsueh, 2000).

References:
Adan, A., Kiraz, Y., and Baran, Y. (2016). Cell Proliferation and Cytotoxicity Assays. Current Pharmaceutical Biotechnology 17, 1213–1221. https://doi.org/10.2174/1389201017666160808160513.
Adhikari, D., and Liu, K. (2009). Molecular mechanisms underlying the activation of mammalian primordial follicles. Endocrine Reviews 30, 438–464. https://doi.org/10.1210/er.2008-0048.
Carlsson, I.B., Scott, J.E., Visser, J.A., Ritvos, O., Themmen, A.P.N., and Hovatta, O. (2006). Anti-Müllerian hormone inhibits initiation of growth of human primordial ovarian follicles in vitro. Human Reproduction 21, 2223–2227. https://doi.org/10.1093/humrep/del165.
Dong, J., Albertini, D.F., Nishimori, K., Kumar, T.R., Lu, N., and Matzuk, M.M. (1996). Growth differentiation factor-9 is required during early ovarian folliculogenesis. Nature 383, 531–535. https://doi.org/10.1038/383531a0.
Gougeon, A. (2010). Croissance folliculaire dans l’ovaire humain: de l’entrée en croissance du follicule primordial jusqu’à la maturation préovulatoire. Annales d’Endocrinologie 71, 132–143. https://doi.org/10.1016/j.ando.2010.02.021.
Gougeon, A., and Chainy, G.B.N. (1987). Morphometric studies of small follicles in ovaries of women at different ages. Journal of Reproduction and Fertility 81, 433–442. https://doi.org/10.1530/jrf.0.0810433.
Hsueh, A.J.W., Kawamura, K., Cheng, Y., and Fauser, B.C.J.M. (2015). Intraovarian control of early folliculogenesis. Endocrine Reviews 36, 1–24. https://doi.org/10.1210/er.2014-1020.
Kidder, G.M., and Vanderhyden, B.C. (2010). Bidirectional communication between oocytes and follicle cells: Ensuring oocyte developmental competence. Canadian Journal of Physiology and Pharmacology 88, 399–413. https://doi.org/10.1139/Y10-009.
McGee, E.A., and Hsueh, A.J.W. (2000). Initial and Cyclic Recruitment of Ovarian Follicles*. Endocrine Reviews 21, 200–214. https://doi.org/10.1210/edrv.21.2.0394.
Nishi, Y., Yanase, T., Mu, Y.-M., Oba, K., Ichino, I., Saito, M., Nomura, M., Mukasa, C., Okabe, T., Goto, K., et al. (2001). Establishment and Characterization of a Steroidogenic Human Granulosa-Like Tumor Cell Line, KGN, That Expresses Functional Follicle-Stimulating Hormone Receptor. Endocrinology 142, 437–445. https://doi.org/10.1210/endo.142.1.7862.
Pankhurst, M.W., Kelley, R.L., Sanders, R.L., Woodcock, S.R., Oorschot, D.E., and Batchelor, N.J. (2018). Anti-Müllerian hormone overexpression restricts preantral ovarian follicle survival. Journal of Endocrinology 237, 153–163. https://doi.org/10.1530/JOE-18-0005.
Vitt, U.A., McGee, E.A., Hayashi, M., and Hsueh, A.J.W. (2000). In vivo treatment with GDF-9 stimulates primordial and primary follicle progression and theca cell marker CYP17 in ovaries of immature rats. Endocrinology 141, 3814–3820. https://doi.org/10.1210/endo.141.10.7732.
(2018). Test No. 443: Extended One-Generation Reproductive Toxicity Study (OECD).